MNXR179837: R_R06031_c

Reaction: GDP (MNXM1103285) + Type IIIH glycolipid (MNXM728049) = GDP-L-fucose (MNXM1106004) + (Gal)3(GalNAc)1(Glc)1(GlcNAc)1(LFuc)1(Cer)1 (MNXM735641)
Not balanced or not checked.
Compounds:
- GDP (MNXM1103285; chebi:58189), C10H12N5O11P2, charge -3, SMILES NC1=NC2=C(N=CN2[C@@H]2O[C@H](COP(=O)([O-])OP(=O)([O-])[O-])[C@@H](O)[C@H]2O)C(=O)N1
- Type IIIH glycolipid (MNXM728049; seedM:cpd21546)
- GDP-L-fucose (MNXM1106004; seedM:cpd00272), C16H23N5O15P2, charge -2, SMILES C[C@@H]1O[C@@H](OP(=O)([O-])OP(=O)([O-])OC[C@H]2O[C@@H](N3C=NC4=C3N=C(N)NC4=O)[C@H](O)[C@@H]2O)[C@@H](O)[C@H](O)[C@@H]1O
- (Gal)3(GalNAc)1(Glc)1(GlcNAc)1(LFuc)1(Cer)1 (MNXM735641; seedM:cpd21545)

The same reaction in each source database:
- ModelSEED rxn31494 (R_R06031_c): GDP-L-fucose + (Gal)3(GalNAc)1(Glc)1(GlcNAc)1(LFuc)1(Cer)1 = GDP + Type IIIH glycolipid
